C4b (MGI:MGI:88228)
Organism: Mus musculus
Type: Gene Ontology causal activity model

Annotated activities:
- C4b acts causally upstream of or within complement activation [PMID 12421924]
- C4b acts causally upstream of or within immunoglobulin mediated immune response [PMID 12421924]
Other statements:
- C4b (located in extracellular region) [PMID 3023818]